Pathway figure: Mechanisms and Neuroprotective Activities of Stigmasterol Against Oxidative Stress-Induced Neuronal Cell Death via Sirtuin Family
Paper: Mechanisms and Neuroprotective Activities of Stigmasterol Against Oxidative Stress-Induced Neuronal Cell Death via Sirtuin Family. Reny Pratiwi, et al. Front Nutr. 2021;8:648995. PMC8149742, F7

Caption: Potential neuroprotective pathways regulated by stigmasterol are comparable to resveratrol. Stigmasterol protects SH-SY5Y cells from H2O2-induced oxidative stress via stimulation of SIRT1-FoxO3a signaling pathway and promoting equilibrium of the antioxidant system, thereby reducing excessive ROS accumulation, attenuating neurodegeneration and apoptosis, and eventually promoting cell survival (Figure created with BioRender.com).
